# DtxR regulon

Organism: Corynebacterium amycolatum SK46
Source: RegPrecise 3
Regulator type: Transcription factor
Regulation mode: repressor, activator
Size: 21 genes in 8 operons
Method: comparative genomics reconstruction; positions are relative to the first gene's start codon

Regulated operons:
Operon cg1405
  Site: TTGTGTTAGGCTTACCTAA at -85 (score 5.2)
  cg1405 (CORAM0001_1958): hypothetical protein
Operon feoA-feoB
  Site: TTAGGCATGCCTAAGAGTA at -81 (score 3.8)
  feoA (CORAM0001_0848): Ferrous iron transport protein A
  feoB (CORAM0001_0849): Ferrous iron transport protein B
Operon irp6A-irp6B-irp6C
  Site: TAAGGTAAGGCGTGCCTAA at -105 (score 5)
  irp6A (CORAM0001_0629): Ferrichrome ABC transporter, substrate-binding protein (TC 3.A.1.14.3)
  irp6B (CORAM0001_0630): Ferrichrome ABC transporter, permease protein (TC 3.A.1.14.3)
  irp6C (CORAM0001_0631): Ferrichrome ABC transporter, ATP-binding protein (TC 3.A.1.14.3)
Operon ftn
  Site: ATAGGCAAGGCCTGGCTTA at -74 (score 4.1)
  ftn (CORAM0001_0900): Ferritin
Operon irp1A-irp1B-irp1C-irp1D-irp1E
  Site: TTAGGCTAGCCTGCCCTTT at -17 (score 4.7)
  irp1A (CORAM0001_1990): Predicted lipoprotein
  irp1B (CORAM0001_1991): Predicted iron transporter, permease protein 1
  irp1C (CORAM0001_1992): Predicted iron transporter, permease protein 2
  irp1D (CORAM0001_1993): Predicted iron transporter, ATP-binding protein
  irp1E (CORAM0001_1994): Predicted iron transporter, substrate-binding protein
Operon xerC
  Site: ATAGGCAAGGCAAGCCTAA at -150 (score 5.1)
  xerC (CORAM0001_0780): Tyrosine recombinase
Operon hmuT-hmuU-hmuV-hmuO
  Site: TAAGGATAGGCTAACCTAG at -165 (score 5.6)
  hmuT (CORAM0001_1805): Heme ABC transporter, substrate-binding protein
  hmuU (CORAM0001_1804): Heme ABC transporter, permease protein
  hmuV (CORAM0001_1803): Heme ABC transporter, ATP-binding protein
  hmuO (CORAM0001_1802): Heme oxygenase (EC 1.14.99.3)
Operon feuS-feuB-feuC-feuA
  Sites: ATAGGGAATCCTAAGCTAA at -117 (score 4.5); GCAGGTAATGATTACCTAA at -92 (score 4.1)
  feuS (CORAM0001_1939): Petrobactin ABC transporter, substrate-binding protein
  feuB (CORAM0001_1938): Petrobactin ABC transporter, permease protein 1
  feuC (CORAM0001_1937): Petrobactin ABC transporter, permease protein 2
  feuA (CORAM0001_1936): Petrobactin ABC transporter, ATP-binding protein

Biological process: Iron homeostasis
Effector: Iron ion, (Fe2+)
Regulator family: DtxR
Regulator locus tag: CORAM0001_0872
Regulog: DtxR - Corynebacteriaceae
